A compound

[Properties]
  Formula: C19H22N3O4S. K
  Exact mass: 427.0968
  Mol weight: 427.56

This compound is Hetacillin potassium.
KEGG compound C13980

[Comment]
  Same as: D02203

[Cross-references]
  CAS: 5321-32-4
  PubChem: 854221
  ChEBI: 34789
  NIKKAJI: J147.310G
